UDP-alpha-D-xylose biosynthesis: steps and enzymes across species

Class: Nucleotide-sugar biosynthesis. Curated in 7 organisms.

Sub-pathway: UDP-alpha-D-xylose from UDP-alpha-D-glucuronate
Step 1 of 1:
- UDP-glucuronic acid decarboxylase 1 (EC 4.1.1.35), 7 proteins: UDP-alpha-D-glucuronate + H(+) = UDP-alpha-D-xylose + CO2
- UDP-glucuronic acid decarboxylase 2 (EC 4.1.1.35), 1 protein: UDP-alpha-D-glucuronate + H(+) = UDP-alpha-D-xylose + CO2
- UDP-glucuronic acid decarboxylase 3 (EC 4.1.1.35), 1 protein: UDP-alpha-D-glucuronate + H(+) = UDP-alpha-D-xylose + CO2
- UDP-glucuronic acid decarboxylase 4 (EC 4.1.1.35), 1 protein: UDP-alpha-D-glucuronate + H(+) = UDP-alpha-D-xylose + CO2
- UDP-glucuronic acid decarboxylase 5 (EC 4.1.1.35), 1 protein: UDP-alpha-D-glucuronate + H(+) = UDP-alpha-D-xylose + CO2
- UDP-glucuronic acid decarboxylase 6 (EC 4.1.1.35), 1 protein: UDP-alpha-D-glucuronate + H(+) = UDP-alpha-D-xylose + CO2
